MET: pathway-derived functional interactions
Reactome functional interaction network. Organism: Homo sapiens.

- MET acts on [activation, catalysis] HRAS.
- MET acts on [activation, same complex, shared input] ARF6, CRK, PIK3CA, PIK3R1, RAPGEF1.
- MET acts on [activation] BCAR1, CDC42, CDH2, MAPK8, PLCG1.
- MET acts on [catalysis, same complex, shared input] RAC1, RPS27A, SEMA4D, UBA52, UBB, UBC.
- MET acts on [catalysis] KRAS, NRAS, RAP1A, RAP1B, RHOA, RRAS.
- MET acts on and is acted on by [activation, catalysis] PTPN2.
- MET acts on and is acted on by [activation] MAPK1, MAPK3.
- MET acts on and is inhibited (-) by [activation, inhibition, same complex, shared input] CTNNB1.
- MET acts on and is inhibited (-) by [activation, inhibition, shared input] CDH1, CTNNA1.
- MET acts on and is inhibited (-) by [activation, inhibition] CTNND1.
- MET inhibits (-) [inhibition, same complex, shared input] GRB2, RANBP9, SOS1.
- MET is acted on by [activation, catalysis] PTPN1, PTPRJ.
- MET is acted on by [activation, inhibition, same complex, shared input] SRC.
- MET is acted on by [activation, same complex, shared input] CBL, GAB1, HGS, ITGB1, SH3GL2, SH3KBP1.
- MET is acted on by [activation] IL1RAP, IL1RL1, IL33, IRAK1, IRAK4, ITGA2, ITGA3, KPNB1, MYD88, RAB4A, RAB5A, TRAF6.
- MET is acted on by [catalysis, inhibition, same complex, shared input] HGF.
- MET is acted on by [catalysis] USP8.
- MET is acted on by [expression control] ETS1, PAX3, SMAD7, SP1, SP3, STAT1, STAT5A, STAT5B.
- MET is functionally linked, without direction, to [same complex, same reaction, shared input] MUC20, PTPN11, RANBP10.
- MET is functionally linked, without direction, to [same complex, shared input] ARHGAP35, CRKL, EPS15, GAB2, GGA3, INPP5D, INPPL1, LRIG1, NCK1, NCK2, PAK4, PTK2, RND1, SDC1, SHC1, STAM, STAM2, STAT3, TNS3, TNS4, WASL.
- MET is functionally linked, without direction, to [same complex] PLXNB1.
- MET is functionally linked, without direction, to [shared input] ITGA6, ITGB4.